Disease: Dyschromatosis symmetrica hereditaria
KEGG disease H00880
Category: Skin disease

Dyschromatosis symmetrica hereditaria (DSH) is a pigmentary genodermatosis of autosomal dominant inheritance. It presents in infancy or early childhood as a mixture of hyperpigmented and hypopigmented macules on dorsa of hands and feet. It is caused by a mutation of adenosine deaminase acting on the RNA 1 gene (ADAR1).

## Genes
* ADAR (adenosine deaminase RNA specific)

## Pathways
* Cytosolic DNA-sensing pathway (hsa04623)

## Networks
* RLR signaling (nt06519)

## Classification
* Human diseases in ICD-11 classification > 14 Diseases of the skin > Genetic or developmental disorders affecting the skin > EC23  Genetic disorders of skin pigmentation
* Pathway-based classification of diseases > Immune system > nt06519  RLR signaling

## Cross-references
* ICD-11: EC23.Y
* MeSH: C535729
* OMIM: 127400

## References
* Liu Y et al. Two frameshift mutations of the double-stranded RNA-specific adenosine deaminase gene in Chinese pedigrees with dyschromatosis symmetrica hereditaria. Br J Dermatol 155:473-6 (2006) doi:10.1111/j.1365-2133.2006.07223.x
